A KEGG ortholog group

[Functional classification]
- KEGG Orthology (KO) > Brite Hierarchies > Protein families: metabolism > Glycosyltransferases
- Glycosyltransferases > Unclassified > Sulfotransferases

The ortholog described above: galactose-3-O-sulfotransferase 2
KEGG ortholog K09675
Symbol: GAL3ST2
EC: 2.8.2.-

[Genes in model organisms]
- Homo sapiens (human): GAL3ST2
- Mus musculus (house mouse): Gal3st2b, Gal3st2, Gal3st2c
- Rattus norvegicus (rat): Gal3st2
- Danio rerio (zebrafish): gal3st2

[References]
- Honke K et al. Molecular cloning and characterization of a human beta-Gal-3'-sulfotransferase that acts on both type 1 and type 2 (Gal beta 1-3/1-4GlcNAc-R) oligosaccharides. J Biol Chem 276:267-74 (2001) doi:10.1074/jbc.M005666200
